Pathway: S-adenosylmethioninamine biosynthesis
Organism: Xylella fastidiosa (strain M23)

Class: Amine and polyamine biosynthesis

Sub-pathway: S-adenosylmethioninamine from S-adenosyl-L-methionine
Step 1 of 1: S-adenosylmethionine decarboxylase proenzyme, gene speD (XfasM23_0791), UniProt B2IAF0, EC 4.1.1.50
  S-adenosyl-L-methionine + H(+) = S-adenosyl 3-(methylsulfanyl)propylamine + CO2 [RHEA:15981]
  Cofactors: pyruvate
  Evidence for the pathway: by sequence model
